AoL1, Short-chain dehydrogenase/reductase (MITE MITE0000204; uniprot Q2U1B0, genpept BAE64655.1)

Reaction 1: oxidation. AoL1 is an SDR responsible for converting 8-hydroxy aristolochene to 8-oxo-aristolochene
  C=C(C)[C@@H]1C[C@@]2(C)C(=C[C@H]1O)CCC[C@@H]2C => C=C(C)[C@@H]1C[C@@]2(C)C(=CC1=O)CCC[C@@H]2C (Oxidation of 8-hydroxy group to 8-oxo, resulting in 8-oxo-aristolochene) [intermediate]
  C=C(C)[C@@H]1C[C@@]2(C)C(=C[C@H]1O)C[C@H](O)C[C@@H]2C => C=C(C)[C@@H]1C[C@@]2(C)C(=CC1=O)C[C@H](O)C[C@@H]2C (Oxidation of 2,8-dihydroxy aristolochene to 2-hydroxy,8-oxo-aristolochene) [intermediate]
  reaction SMARTS: [#6:1]1-[#6:16]-[#6@:14](\[#6:15])-[#6@@:4]2(\[#6:13])-[#6:5]-[#6@@:6](/[#6:10](-[#6:12])=[#6:11])-[#6@@:7](-[#6:9]=[#6:3]-2-[#6:2]-1)\[#8:8]>>[#6:1]1-[#6:16]-[#6@:14](\[#6:15])-[#6@@:4]2(\[#6:13])-[#6:5]-[#6@@:6](/[#6:10](-[#6:12])=[#6:11])-[#6&H0:7](-[#6:9]=[#6:3]-2-[#6:2]-1)=[#8:8]
  evidence: Inference from genomic data and chemical structure, Heterologous expression; doi:10.1039/d3sc04172g

References: doi:10.1039/d3sc04172g